Melatonin (part 2 of 4)
Homo sapiens, Comparative Toxicogenomics Database, MeSH D008550

- Melatonin affects the reaction [[Glucose co-treated with Deferoxamine] results in decreased expression of MFN2 mRNA] (PMID 33962019)
- Melatonin inhibits the reaction [[Glucose co-treated with Deferoxamine] results in increased expression of MIEF2 mRNA] (PMID 33962019)
- [Melatonin results in increased expression of MIR532] which results in increased susceptibility to Fluorouracil (PMID 37755321)
- MIR532 promotes the reaction [Melatonin results in decreased expression of MYC protein] (PMID 37755321)
- Melatonin inhibits the reaction [bisphenol A results in increased expression of MLKL protein] (PMID 36549428)
- [Doxorubicin co-treated with Melatonin] results in decreased expression of MMP2 protein (PMID 33507000)
- Doxorubicin promotes the reaction [Melatonin results in decreased expression of MMP2 mRNA] (PMID 33507000)
- Doxorubicin promotes the reaction [Melatonin results in decreased expression of MMP9 mRNA] (PMID 33507000)
- Doxorubicin promotes the reaction [Melatonin results in decreased expression of MMP9 protein] (PMID 33507000)
- [Melatonin co-treated with coenzyme Q10 co-treated with vinpocetine] inhibits the reaction [Chlorpyrifos results in increased activity of MPO protein] (PMID 26519479)
- Melatonin inhibits the reaction [Chlorpyrifos results in increased activity of MPO protein] (PMID 26519479)
- Carbaryl inhibits the reaction [Melatonin binds to MTNR1A protein] (PMID 28027439)
- Carbofuran inhibits the reaction [Melatonin binds to MTNR1A protein] (PMID 28027439)
- Carbaryl inhibits the reaction [Melatonin binds to MTNR1B protein] (PMID 28027439)
- Carbofuran inhibits the reaction [Melatonin binds to MTNR1B protein] (PMID 28027439)
- Guanosine Triphosphate inhibits the reaction [Carbaryl inhibits the reaction [Melatonin binds to MTNR1B protein]] (PMID 28027439)
- Guanosine Triphosphate inhibits the reaction [Carbofuran inhibits the reaction [Melatonin binds to MTNR1B protein]] (PMID 28027439)
- MTNR1B protein promotes the reaction [Melatonin inhibits the reaction [Methamphetamine results in increased expression of TNF mRNA]] (PMID 26283214)
- Cisplatin affects the reaction [Melatonin results in increased phosphorylation of MTOR protein] (PMID 24799992)
- Melatonin inhibits the reaction [bisphenol A results in increased expression of NCOA1 protein] (PMID 29330934)
- Melatonin inhibits the reaction [bisphenol A results in increased expression of NCOA3 protein] (PMID 29330934)
- Melatonin inhibits the reaction [bisphenol A results in decreased expression of NDUFB8 protein] (PMID 36549428)
- 6-chloro-2,3,4,9-tetrahydro-1H-carbazole-1-carboxamide inhibits the reaction [Melatonin inhibits the reaction [bisphenol A results in decreased expression of NFE2L2 protein]] (PMID 36549428)
- Melatonin inhibits the reaction [arsenite results in increased expression of NFE2L2 protein] (PMID 36343453)
- Melatonin inhibits the reaction [bisphenol A results in decreased expression of NFE2L2 protein] (PMID 36549428)
- Melatonin inhibits the reaction [cyfluthrin results in increased expression of NFE2L2 mRNA] (PMID 31330490)
- luzindole inhibits the reaction [Melatonin inhibits the reaction [Methamphetamine results in increased degradation of NFKBIA protein]] (PMID 26283214)
- Melatonin inhibits the reaction [Methamphetamine results in increased degradation of NFKBIA protein] (PMID 26283214)
- Melatonin promotes the reaction [bisphenol A results in increased expression of NHEJ1 mRNA] (PMID 36633214)
- Melatonin inhibits the reaction [arsenite results in increased expression of NLRP3 protein] (PMID 36343453)
- Melatonin inhibits the reaction [cyfluthrin results in increased expression of NOS2 mRNA] (PMID 31330490)
- Melatonin inhibits the reaction [lipopolysaccharide, E coli O55-B5 results in decreased expression of NOS3 mRNA] (PMID 21585521)
- Melatonin inhibits the reaction [lipopolysaccharide, E coli O55-B5 results in decreased expression of NOS3 protein] (PMID 21585521)
- Melatonin promotes the reaction [Atorvastatin inhibits the reaction [lipopolysaccharide, E coli O55-B5 results in decreased expression of NOS3 protein]] (PMID 21585521)
- Melatonin inhibits the reaction [bisphenol A results in increased expression of NOX1 mRNA] (PMID 36633214)
- Melatonin inhibits the reaction [bisphenol A results in increased expression of NOX4 mRNA] (PMID 36633214)
- Melatonin inhibits the reaction [cyfluthrin results in increased expression of NOX5 mRNA] (PMID 31330490)
- [Melatonin co-treated with ortho-topolin riboside] results in increased expression of NPIPA8 mRNA (PMID 38325522)
- 6-chloro-2,3,4,9-tetrahydro-1H-carbazole-1-carboxamide inhibits the reaction [Melatonin inhibits the reaction [bisphenol A results in decreased expression of NQO1 protein]] (PMID 36549428)
- Melatonin inhibits the reaction [bisphenol A results in decreased expression of NQO1 protein] (PMID 36549428)
- Melatonin inhibits the reaction [cyfluthrin results in decreased activity of NQO1 protein] (PMID 31330490)
- Melatonin inhibits the reaction [cyfluthrin results in increased expression of NQO1 mRNA] (PMID 31330490)
- Melatonin inhibits the reaction [[NQO2 protein results in increased oxidation of 1-benzyl-1,4-dihydronicotinamide] which results in increased reduction of Ubiquinone Q2] (PMID 20399199)
- Melatonin inhibits the reaction [[NQO2 protein results in increased oxidation of 1-benzyl-1,4-dihydronicotinamide] which results in increased reduction of Vitamin K 3] (PMID 20399199)
- Melatonin inhibits the reaction [[NQO2 protein results in increased oxidation of nicotinamide-beta-riboside] which results in increased reduction of Ubiquinone Q2] (PMID 20399199)
- Melatonin inhibits the reaction [[NQO2 protein results in increased oxidation of nicotinamide-beta-riboside] which results in increased reduction of Vitamin K 3] (PMID 20399199)
- Melatonin inhibits the reaction [Dexamethasone results in increased activity of NR3C1 protein] (PMID 15813899)
- Melatonin promotes the reaction [Dexamethasone results in decreased expression of NR3C1 mRNA] (PMID 10463946)
- Pertussis Toxin inhibits the reaction [Melatonin inhibits the reaction [Dexamethasone results in increased activity of NR3C1 protein]] (PMID 15813899)
- Melatonin inhibits the reaction [bisphenol A results in decreased expression of NTHL1 mRNA] (PMID 36633214)
- Melatonin inhibits the reaction [bisphenol A results in decreased expression of OGG1 mRNA] (PMID 36633214)
- Melatonin inhibits the reaction [bisphenol A results in decreased expression of OPA1 protein] (PMID 36549428)
- Melatonin inhibits the reaction [[Glucose co-treated with Deferoxamine] results in increased expression of OPA1 mRNA] (PMID 33962019)
- [Melatonin co-treated with ortho-topolin riboside] results in decreased expression of PAN3-AS1 mRNA (PMID 38325522)
- Melatonin inhibits the reaction [bisphenol A results in decreased expression of PARP1 mRNA] (PMID 36633214)
- Melatonin inhibits the reaction [bisphenol A results in decreased expression of PCNA mRNA] (PMID 36633214)
- Melatonin inhibits the reaction [Cadmium Chloride results in increased expression of PGR] (PMID 22041583)
- Melatonin inhibits the reaction [[Glucose co-treated with Deferoxamine] results in increased expression of PINK1 mRNA] (PMID 33962019)
- Melatonin promotes the reaction [Paraquat results in increased expression of PINK1 protein] (PMID 37028639)
- Melatonin inhibits the reaction [[Glucose co-treated with Deferoxamine] results in increased expression of PMAIP1 mRNA] (PMID 33962019)
- Melatonin inhibits the reaction [bisphenol A results in decreased expression of POLB mRNA] (PMID 36633214)
- Melatonin inhibits the reaction [bisphenol A results in decreased expression of POLD3 mRNA] (PMID 36633214)
- Melatonin inhibits the reaction [POMC protein results in increased abundance of Hydrocortisone] (PMID 21332028)
- Melatonin inhibits the reaction [POMC protein results in increased abundance of Progesterone] (PMID 21332028)
- Melatonin inhibits the reaction [bisphenol A results in increased expression of POU5F1 mRNA] (PMID 27551335)
- Melatonin inhibits the reaction [bisphenol A results in increased expression of POU5F1 protein] (PMID 27551335)
- Melatonin inhibits the reaction [Estradiol results in increased expression of POU5F1 mRNA] (PMID 27551335)
- Melatonin inhibits the reaction [Estradiol results in increased expression of POU5F1 protein] (PMID 27551335)
- GW 1929 inhibits the reaction [Melatonin results in increased expression of PPARG protein] (PMID 29734669)
- luzindole inhibits the reaction [Melatonin results in increased expression of PPARG protein] (PMID 29734669)
- Melatonin promotes the reaction [Pioglitazone results in increased expression of PPARG protein] (PMID 29734669)
- Pioglitazone promotes the reaction [Melatonin results in increased expression of PPARG protein] (PMID 29734669)
- 6-chloro-2,3,4,9-tetrahydro-1H-carbazole-1-carboxamide inhibits the reaction [Melatonin inhibits the reaction [bisphenol A results in decreased expression of PPARGC1A protein]] (PMID 36549428)
- [bisphenol A co-treated with Melatonin] results in increased expression of PPARGC1A protein (PMID 36549428)
- luzindole inhibits the reaction [Melatonin inhibits the reaction [Cadmium Chloride results in increased acetylation of PPARGC1A protein]] (PMID 25159133)
- luzindole inhibits the reaction [Melatonin inhibits the reaction [Cadmium results in increased acetylation of PPARGC1A protein]] (PMID 25159133)
- Melatonin inhibits the reaction [bisphenol A results in decreased expression of PPARGC1A protein] (PMID 36549428)
- Melatonin inhibits the reaction [Cadmium Chloride results in increased acetylation of PPARGC1A protein] (PMID 25159133)
- Melatonin inhibits the reaction [Cadmium results in increased acetylation of PPARGC1A protein] (PMID 25159133)
- sirtinol inhibits the reaction [Melatonin inhibits the reaction [Cadmium Chloride results in increased acetylation of PPARGC1A protein]] (PMID 25159133)
- sirtinol inhibits the reaction [Melatonin inhibits the reaction [Cadmium results in increased acetylation of PPARGC1A protein]] (PMID 25159133)
- GW 1929 inhibits the reaction [Melatonin results in increased expression of PRNP protein] (PMID 29734669)
- luzindole inhibits the reaction [Melatonin results in increased expression of PRNP protein] (PMID 29734669)
- Melatonin promotes the reaction [Pioglitazone results in increased expression of PRNP protein] (PMID 29734669)
- Pioglitazone promotes the reaction [Melatonin results in increased expression of PRNP protein] (PMID 29734669)
- PRNP protein promotes the reaction [Melatonin promotes the reaction [Pioglitazone inhibits the reaction [Indican results in decreased expression of RGN protein]]] (PMID 29734669)
- PRNP protein promotes the reaction [Pioglitazone promotes the reaction [Melatonin inhibits the reaction [Indican results in decreased expression of RGN protein]]] (PMID 29734669)
- 15-Hydroxy-11 alpha,9 alpha-(epoxymethano)prosta-5,13-dienoic Acid affects the reaction [Melatonin results in decreased expression of PROM1 protein] (PMID 30421542)
- 15-Hydroxy-11 alpha,9 alpha-(epoxymethano)prosta-5,13-dienoic Acid inhibits the reaction [Melatonin results in decreased expression of PROM1 mRNA] (PMID 30421542)
- 2,4,6-trimethyl-N-(meta-3-trifluoromethylphenyl)benzenesulfonamide affects the reaction [Melatonin results in decreased expression of PROM1 protein] (PMID 30421542)
- 2,4,6-trimethyl-N-(meta-3-trifluoromethylphenyl)benzenesulfonamide inhibits the reaction [Melatonin results in decreased expression of PROM1 mRNA] (PMID 30421542)
- 2-amino-4-(3,4-(methylenedioxy)benzylamino)-6-(3-methoxyphenyl)pyrimidine affects the reaction [Melatonin results in decreased expression of PROM1 protein] (PMID 30421542)
- 2-amino-4-(3,4-(methylenedioxy)benzylamino)-6-(3-methoxyphenyl)pyrimidine inhibits the reaction [Melatonin results in decreased expression of PROM1 mRNA] (PMID 30421542)
- N-caproylsphingosine affects the reaction [Melatonin results in decreased expression of PROM1 protein] (PMID 30421542)
- N-caproylsphingosine inhibits the reaction [Melatonin results in decreased expression of PROM1 mRNA] (PMID 30421542)
- TWIST1 protein affects the reaction [Melatonin results in decreased expression of PROM1 protein] (PMID 30421542)
- Melatonin inhibits the reaction [Arsenic Trioxide results in increased expression of PTGS2 mRNA] (PMID 18588940)
- Melatonin inhibits the reaction [Arsenic Trioxide results in increased expression of PTGS2 protein] (PMID 18588940)
- Melatonin inhibits the reaction [monomethylarsonous acid results in increased expression of PTGS2 mRNA] (PMID 18588940)
- Melatonin inhibits the reaction [sodium arsenite results in increased expression of PTGS2 mRNA] (PMID 23376440)
- Melatonin inhibits the reaction [arsenite results in increased expression of PYCARD protein] (PMID 36343453)
- [Melatonin co-treated with Tretinoin] results in increased activity of RARA protein (PMID 10965999)
- Melatonin promotes the reaction [Tretinoin results in increased activity of RARA protein] (PMID 15813899)
- luzindole inhibits the reaction [Melatonin inhibits the reaction [Methamphetamine affects the localization of RELA protein]] (PMID 26283214)
- Melatonin inhibits the reaction [arsenite results in increased phosphorylation of RELA protein] (PMID 36343453)
- Melatonin inhibits the reaction [Methamphetamine affects the localization of RELA protein] (PMID 26283214)
- Melatonin inhibits the reaction [Paraquat results in increased phosphorylation of RELA protein] (PMID 37028639)
- Melatonin inhibits the reaction [Indican results in decreased expression of RGN protein] (PMID 29734669)
- Melatonin promotes the reaction [Pioglitazone inhibits the reaction [Indican results in decreased expression of RGN protein]] (PMID 29734669)
- Pioglitazone promotes the reaction [Melatonin inhibits the reaction [Indican results in decreased expression of RGN protein]] (PMID 29734669)
- Melatonin inhibits the reaction [bisphenol A results in increased expression of RIPK1 protein] (PMID 36549428)
- Melatonin inhibits the reaction [bisphenol A results in increased expression of RIPK3 protein] (PMID 36549428)
- Melatonin inhibits the reaction [Glucose results in decreased expression of RUNX2 mRNA] (PMID 38000455)
- Melatonin inhibits the reaction [Glucose results in decreased expression of RUNX2 protein] (PMID 38000455)
- Melatonin inhibits the reaction [bisphenol A results in decreased expression of SDHB protein] (PMID 36549428)
- [Melatonin co-treated with ortho-topolin riboside] results in decreased expression of SDS mRNA (PMID 38325522)
- [Melatonin co-treated with ortho-topolin riboside] results in decreased expression of SERPINB3 mRNA (PMID 38325522)
- 6-chloro-2,3,4,9-tetrahydro-1H-carbazole-1-carboxamide inhibits the reaction [Melatonin inhibits the reaction [bisphenol A results in decreased expression of SIRT1 protein]] (PMID 36549428)
- luzindole inhibits the reaction [Melatonin inhibits the reaction [Cadmium Chloride results in decreased activity of SIRT1 protein]] (PMID 25159133)
- luzindole inhibits the reaction [Melatonin inhibits the reaction [Cadmium results in decreased activity of SIRT1 protein]] (PMID 25159133)
- Melatonin inhibits the reaction [bisphenol A results in decreased expression of SIRT1 protein] (PMID 36549428)
- Melatonin inhibits the reaction [Cadmium Chloride results in decreased expression of and results in decreased activity of SIRT1 protein] (PMID 25159133)
- Melatonin inhibits the reaction [Cadmium results in decreased expression of and results in decreased activity of SIRT1 protein] (PMID 25159133)
- sirtinol inhibits the reaction [Melatonin inhibits the reaction [Cadmium Chloride results in decreased expression of and results in decreased activity of SIRT1 protein]] (PMID 25159133)
- sirtinol inhibits the reaction [Melatonin inhibits the reaction [Cadmium results in decreased expression of and results in decreased activity of SIRT1 protein]] (PMID 25159133)
- Melatonin inhibits the reaction [SLC22A2 protein results in increased uptake of 4-(4-dimethylaminostyryl)-1-methylpyridinium] (PMID 21599003)
- Melatonin inhibits the reaction [Glucose results in decreased expression of SPP1 mRNA] (PMID 38000455)
- Melatonin inhibits the reaction [Glucose results in decreased expression of SPP1 protein] (PMID 38000455)
- Melatonin inhibits the reaction [cyfluthrin results in increased expression of SQSTM1 mRNA] (PMID 31330490)
- [Melatonin co-treated with ortho-topolin riboside] results in decreased expression of TAT mRNA (PMID 38325522)
- Melatonin inhibits the reaction [arsenite results in increased expression of and results in increased secretion of TGFA protein] (PMID 36343453)
- [Tretinoin co-treated with Melatonin] results in increased expression of TGFB1 mRNA (PMID 9649124)
- [Melatonin co-treated with ortho-topolin riboside] results in decreased expression of TH mRNA (PMID 38325522)
- Melatonin inhibits the reaction [Paraquat results in increased expression of TLR9 protein] (PMID 37028639)
- [Melatonin co-treated with ortho-topolin riboside] results in decreased expression of TMEM236 mRNA (PMID 38325522)
- luzindole inhibits the reaction [Melatonin inhibits the reaction [Methamphetamine results in increased expression of TNF mRNA]] (PMID 26283214)
- [Melatonin co-treated with coenzyme Q10 co-treated with vinpocetine] inhibits the reaction [Chlorpyrifos results in increased secretion of TNF protein] (PMID 26519479)
- Melatonin inhibits the reaction [Chlorpyrifos results in increased secretion of TNF protein] (PMID 26519479)
- Melatonin inhibits the reaction [Methamphetamine results in increased expression of TNF mRNA] (PMID 26283214)
- Melatonin inhibits the reaction [bisphenol A results in increased expression of TP53 mRNA] (PMID 36633214)
- Melatonin inhibits the reaction [bisphenol A results in increased expression of TP53 protein] (PMID 36633214)
- Melatonin inhibits the reaction [Cisplatin results in increased phosphorylation of and results in increased expression of TP53 protein] (PMID 24799992)
- Melatonin inhibits the reaction [[Glucose co-treated with Deferoxamine] results in increased expression of TP53 mRNA] (PMID 33962019)
- Melatonin inhibits the reaction [Glucose results in increased expression of TP53 protein] (PMID 38000455)
- Melatonin inhibits the reaction [cyfluthrin results in decreased expression of TRAPPC6A mRNA] (PMID 31330490)
- Melatonin inhibits the reaction [arsenite results in increased expression of TXNIP protein] (PMID 36343453)
- [Melatonin co-treated with ortho-topolin riboside] results in increased expression of UBE2F-SCLY mRNA (PMID 38325522)
- [Melatonin co-treated with ortho-topolin riboside] results in decreased expression of UGT1A10 mRNA (PMID 38325522)
- Melatonin inhibits the reaction [bisphenol A results in decreased expression of UNG mRNA] (PMID 36633214)
- [Melatonin co-treated with ortho-topolin riboside] results in increased expression of UPP2 mRNA (PMID 38325522)
- Melatonin inhibits the reaction [bisphenol A results in decreased expression of UQCRC2 protein] (PMID 36549428)
- Melatonin inhibits the reaction [[Glucose co-treated with Deferoxamine] results in increased expression of VEGFA mRNA] (PMID 33962019)
- Melatonin inhibits the reaction [bisphenol A results in decreased expression of XRCC1 mRNA] (PMID 36633214)
- Melatonin promotes the reaction [bisphenol A results in increased expression of XRCC4 mRNA] (PMID 36633214)

Effects on cell and tissue processes:
- [Melatonin co-treated with coenzyme Q10 co-treated with vinpocetine] inhibits the reaction [Chlorpyrifos results in decreased acetylcholinesterase activity], in Lymphocytes, Cells, Cultured (PMID 26519479)
- Melatonin inhibits the reaction [Chlorpyrifos results in decreased acetylcholinesterase activity], in Lymphocytes, Cells, Cultured (PMID 26519479)
- Melatonin inhibits the reaction [bisphenol A results in increased activation of protein kinase B activity], in Mammary Glands, Human, Cell Line, Tumor (PMID 29330934)
- Melatonin results in decreased adipose tissue development, in Mesenchymal Stem Cells, Cells, Cultured (PMID 20738756)
- [Melatonin co-treated with ortho-topolin riboside] affects alcohol metabolic process, in A549 Cells (PMID 38325522)
- [Melatonin co-treated with ortho-topolin riboside] affects alcohol metabolic process, in Lung, Cell Line, Tumor (PMID 38325522)
- [[Melatonin co-treated with ortho-topolin riboside] affects alcohol metabolic process] which affects the abundance of Glycerol, in Lung, Cell Line, Tumor (PMID 38325522)
- [[Melatonin co-treated with ortho-topolin riboside] affects alcohol metabolic process] which results in decreased abundance of Glycerol, in A549 Cells (PMID 38325522)
- [[Melatonin co-treated with ortho-topolin riboside] affects alcohol metabolic process] which results in decreased abundance of Inositol, in A549 Cells (PMID 38325522)
- [[Melatonin co-treated with ortho-topolin riboside] affects alcohol metabolic process] which results in decreased abundance of Inositol, in Lung, Cell Line, Tumor (PMID 38325522)
- [[Melatonin co-treated with ortho-topolin riboside] affects alcohol metabolic process] which results in decreased abundance of Ribitol, in A549 Cells (PMID 38325522)
- [[Melatonin co-treated with ortho-topolin riboside] affects alcohol metabolic process] which results in decreased abundance of Ribitol, in Lung, Cell Line, Tumor (PMID 38325522)
- [Melatonin co-treated with ortho-topolin riboside] affects amino acid metabolic process, in A549 Cells (PMID 38325522)
- [Melatonin co-treated with ortho-topolin riboside] affects amino acid metabolic process, in Lung, Cell Line, Tumor (PMID 38325522)
- [[Melatonin co-treated with ortho-topolin riboside] affects amino acid metabolic process] which affects the abundance of Glutamic Acid, in Lung, Cell Line, Tumor (PMID 38325522)
- [[Melatonin co-treated with ortho-topolin riboside] affects amino acid metabolic process] which affects the abundance of Hydroxyproline, in Lung, Cell Line, Tumor (PMID 38325522)
- [[Melatonin co-treated with ortho-topolin riboside] affects amino acid metabolic process] which results in decreased abundance of Alanine, in A549 Cells (PMID 38325522)
- [[Melatonin co-treated with ortho-topolin riboside] affects amino acid metabolic process] which results in decreased abundance of Alanine, in Lung, Cell Line, Tumor (PMID 38325522)
- [[Melatonin co-treated with ortho-topolin riboside] affects amino acid metabolic process] which results in decreased abundance of Asparagine, in A549 Cells (PMID 38325522)
- [[Melatonin co-treated with ortho-topolin riboside] affects amino acid metabolic process] which results in decreased abundance of Asparagine, in Lung, Cell Line, Tumor (PMID 38325522)
- [[Melatonin co-treated with ortho-topolin riboside] affects amino acid metabolic process] which results in decreased abundance of Aspartic Acid, in A549 Cells (PMID 38325522)
- [[Melatonin co-treated with ortho-topolin riboside] affects amino acid metabolic process] which results in decreased abundance of Aspartic Acid, in Lung, Cell Line, Tumor (PMID 38325522)
